Organism: Mus musculus

Receptors in cell-cell communication lists:
- Itga3 (Integrin alpha-3): listed by CellTalkDB, ConnectomeDB2025, LIANA mouse consensus; inferred from the human pair; PMID 10852818
- Alcam (CD166 antigen): listed by ConnectomeDB2025; inferred from the human pair; PMID 20876211
- Itga6 (Integrin alpha-6): listed by ConnectomeDB2025; inferred from the human pair; PMID 10852818
- Itgb1 (Integrin beta-1): listed by ConnectomeDB2025; inferred from the human pair; PMID 10852818
- Pdpn (Podoplanin): listed by ConnectomeDB2025; inferred from the human pair; PMID 19268462

Ligand: Lgals8
Protein name: Galectin-8